L-Galactose (cpd01257) in ModelSEED biochemistry

formula C6H12O6, charge 0, mass 180.0; SMILES OC[C@@H]1OC(O)[C@@H](O)[C@H](O)[C@@H]1O; InChIKey WQZGKKKJIJFFOK-DHVFOXMCSA-N

Synonyms: (3S,4R,5S,6S)-6-(hydroxymethyl)oxane-2,3,4,5-tetrol; L-Galactopyranose; L-galactopyranose; WURCS=2.0/1,1,0/[a1221h-1x_1-5]/1/; alpha-L-galactopyranose; alpha-L-galactose

KEGG C01825; MetaCyc CPD-13428, L-Galactopyranose; ChEBI 37619

Formed in:
- H2O + L-Galactose 1-phosphate => Phosphate + L-Galactose (rxn07489, EC 3.1.3.-, 3.1.3.93)
- H2O [inside] + ATP [inside] + L-Galactose [outside] => ADP [inside] + Phosphate [inside] + H+ [inside] + L-Galactose [inside] (rxn18407, EC 3.6.3.17)
- L-Galactose [inside] <=> L-Galactose [outside] (rxn32986)
- H2O + alpha-L-galactose-1-phosphate => Phosphate + L-Galactose (rxn46121, EC 3.1.3.93)
- H+ [outside] + L-Galactose [outside] <=> H+ [inside] + L-Galactose [inside] (rxn56089)
Consumed in:
- NAD + L-Galactose <=> NADH + H+ + L-Galactono-1,4-lactone (rxn07490, EC 1.1.1.122, 1.1.1.316)
- NADP + L-Galactose <=> NADPH + H+ + L-galactono-1,5-lactone (rxn40670)